# D-alanyl-D-alanine carboxypeptidase dacC (dacC, b0839, UniProt P08506); also called DD-carboxypeptidase, DD-peptidase, Penicillin-binding protein 6, PBP-6

Organism: Escherichia coli K-12 MG1655
EC: 3.4.16.4
Location: Cell inner membrane; Peripheral membrane protein.
General function: Involved in carboxypeptidase activity
Specific function: Removes C-terminal D-alanyl residues from sugar-peptide cell wall precursors

## Reactions
Water + three disacharide linked murein units (pentapeptide crosslinked tetrapeptide (A2pm->D-ala) tetrapeptide corsslinked tetrapeptide (A2pm->D-ala)) (middle of chain) => D-Alanine + three disacharide linked murein units (tetrapeptide crosslinked tetrapeptide (A2pm->D-ala) & tetrapeptide corsslinked tetrapeptide (A2pm->D-ala)) (middle of chain)
Water + two disacharide linked murein units, pentapeptide crosslinked tetrapeptide (A2pm->D-ala) (middle of chain) => D-Alanine + two disacharide linked murein units, tetrapeptide corsslinked tetrapeptide (A2pm->D-ala) (middle of chain)
Water + two linked disacharide pentapeptide and tetrapeptide murein units (uncrosslinked, middle of chain) => D-Alanine + two linked disacharide tetrapeptide murein units (uncrosslinked, middle of chain)
Water + two linked disacharide pentapeptide and tripeptide murein units (uncrosslinked, middle of chain) => D-Alanine + two linked disacharide tetrapeptide and tripeptide murein units (uncrosslinked, middle of chain)
Water + two linked disacharide pentapeptide murein units (uncrosslinked, middle of chain) => D-Alanine + two linked disacharide pentapeptide and tetrapeptide murein units (uncrosslinked, middle of chain)

## Metabolites
D-Alanine; Water

## Gene Ontology
Function: carboxypeptidase activity; catalytic activity; exopeptidase activity; hydrolase activity; peptidase activity; peptidase activity, acting on L-amino acid peptides; serine-type carboxypeptidase activity; serine-type D-Ala-D-Ala carboxypeptidase activity
Process: macromolecule metabolic process; metabolic process; protein metabolic process; proteolysis

## References
PMID 9278503, PMID 3279397, PMID 16738553, PMID 8905232, PMID 7042389